Organism: Homo sapiens
Location: Cell membrane; Single-pass type I membrane protein
General function: Involved in calcium ion binding
Specific function: Potential calcium-dependent cell-adhesion protein. May be involved in the establishment and maintenance of specific neuronal connections in the brain
Domains: Cadherin (PF00028), Cadherin_2 (PF08266)

Associated metabolites:
Calcium

Gene Ontology:
Component: cell part; membrane; plasma membrane
Function: ion binding; cation binding; metal ion binding; binding; calcium ion binding
Process: cellular process; cell adhesion; cell-cell adhesion; homophilic cell adhesion

References:
PMID 10380929

Protein: Protocadherin gamma-A10 (gene PCDHGA10, UniProt Q9Y5H3, HMDBP07919, locus 5q31); also called PCDH-gamma-A10